icosapentaenoate biosynthesis II (6-desaturase, mammals)
Source: HumanCyc, through Pathway Commons. Organism: Homo sapiens.
Genes (8): ACSL1, ACSM3, ACSM4, ACSM5, ACSM6, ELOVL5, FADS1, FADS2
Small molecules (13): (2E,8Z,11Z,14Z,17Z)-icosapentaenoyl-CoA(4-); (3R,8Z,11Z,14Z,17Z)-3-hydroxyicosatetraenoyl-CoA(4-); (5Z,8Z,11Z,14Z,17Z)-icosapentaenoyl-CoA(4-); (6Z,9Z,12Z,15Z)-octadecatetraenoyl-CoA(4-); (8Z,11Z,14Z,17Z)-3-oxoicosatetraenoyl-CoA(4-); (8Z,11Z,14Z,17Z)-icosatetraenoyl-CoA(4-); acceptor; adenosine 5'-monophosphate(2-); alpha-linolenate; alpha-linolenoyl-CoA(4-); coenzyme A(4-); hydrogen donor; malonyl-CoA(5-)
Pathway Commons derived these pairs by rule from the database's reactions. Any PMIDs belong to those reactions, and may not test the pair.

Network:
ACSL1 catalyses a step that precedes the step catalysed by ELOVL5 [PMID 10548543, 10970790]; FADS2 [PMID 1346092, 7061494, 8386433, 9867867, 10548543, 11988075 and 6 more].
Each of ACSM3, ACSM4, ACSM5, ACSM6 catalyses a step that precedes the step catalysed by ELOVL5 [PMID 10970790]; FADS2 [PMID 9867867].
ELOVL5 catalyses a step that precedes the step catalysed by ACSL1 [PMID 7061494, 8609415, 8832760, 9732298, 10548543, 10899997 and 14 more]; ACSM3, ACSM4, ACSM5, ACSM6 [PMID 10970790].
FADS1 catalyses a step that precedes the step catalysed by ELOVL5 [PMID 8096621, 8832760, 10601301, 10769175, 10970790, 12323085 and 5 more].
FADS2 catalyses a step that precedes the step catalysed by ELOVL5 [PMID 1346092, 8386433, 8609415, 9732298, 9867867, 10899997 and 8 more]; FADS1 [PMID 10601301, 19202133].
alpha-linolenate is consumed under control of ACSL1 [PMID 9784915, 10479480, 10548543, 15292367]; ACSM3, ACSM4, ACSM5, ACSM6.
coenzyme A(4-) is consumed under control of ACSL1 [PMID 1531127, 7061494, 9784915, 10479480, 10548543, 10675551 and 8 more]; ACSM3, ACSM6; ACSM4, ACSM5 [PMID 3705620, 5862532, 10434065, 12616642].
malonyl-CoA(5-) is consumed under control of ELOVL5 [PMID 8609415, 8832760, 9732298, 10899997, 10970790, 12323085 and 8 more].
(6Z,9Z,12Z,15Z)-octadecatetraenoyl-CoA(4-) is consumed under control of ELOVL5 [PMID 10970790].
alpha-linolenoyl-CoA(4-) is consumed under control of FADS2 [PMID 9867867].
(8Z,11Z,14Z,17Z)-icosatetraenoyl-CoA(4-) is consumed under control of FADS1 [PMID 10601301].
hydrogen donor is used to produce acceptor [PMID 3107223, 3931955, 6406469, 9378846, 10027795, 11050152 and 4 more]; (8Z,11Z,14Z,17Z)-icosatetraenoyl-CoA(4-).
alpha-linolenate is used to produce adenosine 5'-monophosphate(2-), alpha-linolenoyl-CoA(4-).
coenzyme A(4-) is used to produce adenosine 5'-monophosphate(2-) [PMID 3705620, 5862532, 7061490, 7061494, 10198260, 10434065 and 28 more]; alpha-linolenoyl-CoA(4-).
malonyl-CoA(5-) is used to produce coenzyme A(4-) [PMID 1735445, 1834642, 1988962, 2355017, 2669958, 5411545 and 31 more]; (8Z,11Z,14Z,17Z)-3-oxoicosatetraenoyl-CoA(4-).
(6Z,9Z,12Z,15Z)-octadecatetraenoyl-CoA(4-) is used to produce (8Z,11Z,14Z,17Z)-3-oxoicosatetraenoyl-CoA(4-), coenzyme A(4-).
(8Z,11Z,14Z,17Z)-3-oxoicosatetraenoyl-CoA(4-) is used to produce (3R,8Z,11Z,14Z,17Z)-3-hydroxyicosatetraenoyl-CoA(4-).
alpha-linolenoyl-CoA(4-) is used to produce (6Z,9Z,12Z,15Z)-octadecatetraenoyl-CoA(4-).
(8Z,11Z,14Z,17Z)-icosatetraenoyl-CoA(4-) is used to produce (5Z,8Z,11Z,14Z,17Z)-icosapentaenoyl-CoA(4-).
(3R,8Z,11Z,14Z,17Z)-3-hydroxyicosatetraenoyl-CoA(4-) is used to produce (2E,8Z,11Z,14Z,17Z)-icosapentaenoyl-CoA(4-).
(2E,8Z,11Z,14Z,17Z)-icosapentaenoyl-CoA(4-) is used to produce (8Z,11Z,14Z,17Z)-icosatetraenoyl-CoA(4-), acceptor.
ACSL1 controls production of adenosine 5'-monophosphate(2-) [PMID 7061494, 10548543, 17379924, 17681178, 18024425, 20480548]; alpha-linolenoyl-CoA(4-) [PMID 10548543].
Each of ACSM3, ACSM6 controls production of adenosine 5'-monophosphate(2-) [PMID 7907320, 11470804, 11772874, 17278971, 18192838]; alpha-linolenoyl-CoA(4-).
Each of ACSM4, ACSM5 controls production of adenosine 5'-monophosphate(2-) [PMID 3705620, 5862532, 10434065, 12616642]; alpha-linolenoyl-CoA(4-).
ELOVL5 controls production of coenzyme A(4-) [PMID 8609415, 8832760, 9732298, 10899997, 10970790, 12323085 and 8 more]; (8Z,11Z,14Z,17Z)-3-oxoicosatetraenoyl-CoA(4-) [PMID 10970790].
FADS1 controls production of (5Z,8Z,11Z,14Z,17Z)-icosapentaenoyl-CoA(4-) [PMID 10601301].
FADS2 controls production of (6Z,9Z,12Z,15Z)-octadecatetraenoyl-CoA(4-) [PMID 9867867].
hydrogen donor reacts with (2E,8Z,11Z,14Z,17Z)-icosapentaenoyl-CoA(4-).
alpha-linolenate reacts with coenzyme A(4-) [PMID 8584017, 9784915, 10479480, 15292367].
malonyl-CoA(5-) reacts with (6Z,9Z,12Z,15Z)-octadecatetraenoyl-CoA(4-).